Pyridoxine 5'-phosphate biosynthesis in Dechloromonas aromatica (strain RCB)

Class: Cofactor biosynthesis

Sub-pathway: pyridoxine 5'-phosphate from D-erythrose 4-phosphate
Step 5 of 5: Pyridoxine 5'-phosphate synthase, gene pdxJ (Daro_2032), UniProt Q47EF4, EC 2.6.99.2
  3-amino-2-oxopropyl phosphate + 1-deoxy-D-xylulose 5-phosphate = pyridoxine 5'-phosphate + phosphate + 2 H2O + H(+) [RHEA:15265]
  Location: Cytoplasm
  Function: Catalyzes the complicated ring closure reaction between the two acyclic compounds 1-deoxy-D-xylulose-5-phosphate (DXP) and 3-amino-2-oxopropyl phosphate (1-amino-acetone-3-phosphate or AAP) to form pyridoxine 5'-phosphate (PNP) and inorganic phosphate.
  Evidence for the pathway: by sequence model
